Data on one enzyme class from the literature (BRENDA)

Natural substrates and products:
- L-Dopa + O2 + H2O -> 3,4-dihydroxy-phenylacetaldehyde + CO2 + NH3 + H2O2; Petroselinum crispum [Torrens-Spence 2012]
- L-tyrosine + O2 + H2O -> (4-hydroxyphenyl)acetaldehyde + CO2 + NH3 + H2O2; Petroselinum crispum [Torrens-Spence 2012]
- L-tyrosine + O2 + H2O -> (4-hydroxyphenyl)acetaldehyde + CO2 + NH3 + H2O2 (highest catalytic efficiency); Rhodiola rosea [Torrens-Spence 2018]

Substrates and products:
- L-3,4-dihydroxyphenylalanine + O2 + H2O -> (3,4-dihydroxyphenyl)acetaldehyde + CO2 + NH3 + H2O2; Rhodiola rosea [Torrens-Spence 2018]
- L-phenylalanine + O2 + H2O -> phenylacetaldehyde + CO2 + NH3 + H2O2; Rhodiola rosea [Torrens-Spence 2018]
- L-tryptophan + O2 + H2O -> ?; Rhodiola rosea [Torrens-Spence 2018]

Cofactors:
- pyridoxal 5'-phosphate; Petroselinum crispum, Rhodiola rosea [Torrens-Spence 2012, Torrens-Spence 2018]

kcat/KM:
- 11.7 mM-1 s-1 for L-tyrosine (at pH 8.0 and 30°C); Rhodiola rosea [Torrens-Spence 2018]
- 9.1 mM-1 s-1 for L-3,4-dihydroxyphenylalanine (at pH 8.0 and 30°C); Rhodiola rosea [Torrens-Spence 2018]

Expression:
- up-regulated (the enzyme expression is upregulated with jasmonic acid 2,9fold after 10 h); Petroselinum crispum [Torrens-Spence 2012]

Source tissue:
- root; Rhodiola rosea [Torrens-Spence 2018]

Cloning:
- expressed in Saccharomyces cerevisiae and Nicotiana benthamiana; Rhodiola rosea [Torrens-Spence 2018]

Enzyme: EC 4.1.1.108: 4-hydroxyphenylacetaldehyde synthase.
Protein:
- Rhodiola rosea [Torrens-Spence 2018]
- AAS (Q06086); Petroselinum crispum [Torrens-Spence 2012]
Names used:
- 4-HPAA synthase; Rhodiola rosea [Torrens-Spence 2018]
- 4HPAAS; Rhodiola rosea [Torrens-Spence 2018]

References:
[Torrens-Spence 2012] Torrens-Spence, M.P.; Gillaspy, G.; Zhao, B.; Harich, K.; White, R.H.; Li, J. Biochemical evaluation of a parsley tyrosine decarboxylase results in a novel 4-hydroxyphenylacetaldehyde synthase enzyme (2012), Biochem. Biophys. Res. Commun., 418, 211-216 .
[Torrens-Spence 2018] Torrens-Spence, M.P.; Pluskal, T.; Li, F.S.; Carballo, V.; Weng, J.K. Complete pathway elucidation and heterologous reconstitution of Rhodiola salidroside biosynthesis (2018), Mol. Plant, 11, 205-217 .